GntR family transcriptional regulator, repressor of the phnDCE operon
KEGG ortholog K24968
Symbol: phnF

Functional classification
- KEGG Orthology (KO) > Brite Hierarchies > Protein families: genetic information processing > Transcription factors
- Transcription factors > Prokaryotic type > Helix-turn-helix > GntR family

Cross-references
- COG: COG2188

References
- Gebhard S and Cook GM. Differential regulation of high-affinity phosphate transport systems of Mycobacterium smegmatis: identification of PhnF, a repressor of the phnDCE operon. J Bacteriol 190:1335-43 (2008) doi:10.1128/JB.01764-07
